Riboflavin biosynthesis in Yersinia enterocolitica serotype O:8 / biotype 1B (strain NCTC 13174 / 8081)

Class: Cofactor biosynthesis

Sub-pathway: 2-hydroxy-3-oxobutyl phosphate from D-ribulose 5-phosphate
Step 1 of 1: 3,4-dihydroxy-2-butanone 4-phosphate synthase, gene ribB (YE3669), UniProt A1JQV2, EC 4.1.99.12
  D-ribulose 5-phosphate = (2S)-2-hydroxy-3-oxobutyl phosphate + formate + H(+) [RHEA:18457]
  Cofactors: Mg(2+), Mn(2+)
  Function: Catalyzes the conversion of D-ribulose 5-phosphate to formate and 3,4-dihydroxy-2-butanone 4-phosphate.
  Evidence for the pathway: by sequence model

Sub-pathway: riboflavin from 2-hydroxy-3-oxobutyl phosphate and 5-amino-6-(D-ribitylamino)uracil
Step 1 of 2: 6,7-dimethyl-8-ribityllumazine synthase, gene ribH (YE3160), UniProt A1JNS3, EC 2.5.1.78
  (2S)-2-hydroxy-3-oxobutyl phosphate + 5-amino-6-(D-ribitylamino)uracil = 6,7-dimethyl-8-(1-D-ribityl)lumazine + phosphate + 2 H2O + H(+) [RHEA:26152]
  Function: Catalyzes the formation of 6,7-dimethyl-8-ribityllumazine by condensation of 5-amino-6-(D-ribitylamino)uracil with 3,4-dihydroxy-2-butanone 4-phosphate. This is the penultimate step in the biosynthesis of riboflavin.
  Evidence for the pathway: by sequence model
